(2R)-4-hydroxy-3-oxo-3,4-dihydro-2H-1,4-benzoxazin-2-yl beta-D-glucopyranoside (cpd24055) in ModelSEED biochemistry

formula C14H17NO9, charge 0, mass 343.0; SMILES O=C1C(O[C@@H]2O[C@H](CO)[C@@H](O)[C@H](O)[C@H]2O)Oc2ccccc2N1O; InChIKey OUSLYTBGQGKTME-BJPDSMLBSA-N

Synonyms: DIBOA-Glc; DIBOA-beta-D-glucoside

MetaCyc CPD-13811

Formed in:
- DIBOA + UDP-GLUCOSE <=> UDP + H+ + (2R)-4-hydroxy-3-oxo-3,4-dihydro-2H-1,4-benzoxazin-2-yl beta-D-glucopyranoside (rxn24225, EC 2.4.1.202)
- UDP-glucose + DIBOA <=> UDP + H+ + (2R)-4-hydroxy-3-oxo-3,4-dihydro-2H-1,4-benzoxazin-2-yl beta-D-glucopyranoside (rxn37276, EC 2.4.1.202)
Consumed in:
- S-Adenosyl-L-methionine + (2R)-4-hydroxy-3-oxo-3,4-dihydro-2H-1,4-benzoxazin-2-yl beta-D-glucopyranoside <=> S-Adenosyl-homocysteine + H+ + 4-O-met-DIBOA-Glc (rxn23188, EC 2.1.1.-)
- H2O + (2R)-4-hydroxy-3-oxo-3,4-dihydro-2H-1,4-benzoxazin-2-yl beta-D-glucopyranoside <=> beta-D-Glucose + DIBOA (rxn23411, EC 3.2.1.-)
- O2 + 2-Oxoglutarate + (2R)-4-hydroxy-3-oxo-3,4-dihydro-2H-1,4-benzoxazin-2-yl beta-D-glucopyranoside => CO2 + Succinate + (2R)-4,7-dihydroxy-3-oxo-3,4-dihydro-2H-1,4-benzoxazin-2-yl beta-D-glucopyranoside (rxn24194, EC 1.14.11.59, 1.14.20.2)
- H2O + (2R)-4-hydroxy-3-oxo-3,4-dihydro-2H-1,4-benzoxazin-2-yl beta-D-glucopyranoside => D-Glucose + DIBOA (rxn41922, EC 3.2.1.182)